Regulon: LexA regulon
Organism: Bifidobacterium longum NCC2705
Source: RegPrecise 3
Regulator type: Transcription factor
Regulation mode: repressor
Size: 10 genes in 7 operons
Method: comparative genomics reconstruction; positions are relative to the first gene's start codon
Biological process: SOS response
Effector: DNA damage
Regulator family: LexA
Regulator locus tag: BL1310
Regulog: LexA - Bifidobacteriaceae

Regulated operons:
Operon lexA
  Sites: TCGAACAGATGTTCTA at -136 (score 5.9); TCGAACAACTGTTCTT at -120 (score 5.2); TGGCACAAACGTTCGA at -100 (score 4.7); TCGAACAGATGTTTGA at -67 (score 5.7)
  lexA (BL1310): SOS-response repressor and protease LexA (EC 3.4.21.88)
Operon recA-recX
  Site: TCGAACAAATGTTCGT at -236 (score 5.6)
  recA (BL1415): Recombinase A
  recX (BL1416): Regulatory protein RecX
Operon dinP1
  Site: TCGAACAAATGTTCGA at -58 (score 6.1)
  dinP1 (BL1114): DNA polymerase IV (EC 2.7.7.7)
Operon lhr
  Site: TCGTACATATGTACGA at -8 (score 5.2)
  lhr (BL1432): Probable ATP-dependent helicase lhr (EC 3.6.1.-)
Operon ruvA-ruvB
  Site: TCGAACAGTTGTTCGA at -50 (score 6)
  ruvA (BL0728): Holliday junction DNA helicase RuvA
  ruvB (BL0729): Holliday junction DNA helicase RuvB
Operon uvrA-uvrC
  Site: TCGAACAAGCGTTCGA at -102 (score 5.6)
  uvrA (BL0702): Excinuclease ABC subunit A
  uvrC (BL0703): Excinuclease ABC subunit C
Operon rarA
  Site: TCGAACGTCTGTTCGA at -39 (score 5.9)
  rarA (BL0029): Recombination factor protein RarA
